fech (ZFIN:ZDB-GENE-000928-1)
GO-CAM causal activity model. Organism: Danio rerio.

Annotated activities:
- fech acts causally upstream of or within erythrocyte maturation [mutant phenotype: PMID 9007250]
- fech has protoporphyrin ferrochelatase activity [mutant phenotype: PMID 10985389]